# Fshr
Organism: Mus musculus
Protein name: Follicle-stimulating hormone receptor

Ligands in cell-cell communication lists:
1. Fshb (Follitropin subunit beta): listed by Baccin 2020, Cain 2020, CellChatDB v2, CellTalkDB, ConnectomeDB2025, LIANA mouse consensus, NicheNet v1, OmniPath ligrecextra, Skelly 2018, Yuzwa 2016; FSH signalling; secreted signaling; KEGG: mmu04080; inferred from the human pair; stimulation; secreted ligand; curators' verdict: not expressed; PMID 30555414, 10395410, 22802634, 17145710, 2126341, 15662415, 36720854, 24692546
2. Cga (Glycoprotein hormones alpha chain): listed by Baccin 2020, Cain 2020, CellChatDB v2, ConnectomeDB2025, LIANA mouse consensus, NicheNet v1, OmniPath ligrecextra, Skelly 2018, Yuzwa 2016; FSH signalling; secreted signaling; KEGG: mmu04080; inferred from the human pair; stimulation; secreted ligand; curators' verdict: not expressed; PMID 12374801, 15662415, 24692546, 22802634, 30910395, 36720854, 2126341
3. Egf (Pro-epidermal growth factor): listed by Cain 2020, LIANA mouse consensus, OmniPath ligrecextra, Skelly 2018; PMID 32196115
4. Adcyap1 (Pituitary adenylate cyclase-activating polypeptide): listed by NicheNet v1; predicted
5. Adm (Pro-adrenomedullin): listed by NicheNet v1; predicted
6. Adm2 (Protein ADM2): listed by NicheNet v1; predicted
7. Avp (Vasopressin-neurophysin 2-copeptin): listed by NicheNet v1; predicted
8. Calca (Calcitonin gene-related peptide 1): listed by NicheNet v1; predicted
9. Calcb (Calcitonin gene-related peptide 2): listed by NicheNet v1; predicted
10. Crh (Corticotropin-releasing hormone): listed by NicheNet v1; predicted
11. Gcg (Pro-glucagon): listed by NicheNet v1; predicted
12. Ghrh (Somatoliberin): listed by NicheNet v1; predicted
13. Gip (Gastric inhibitory polypeptide): listed by NicheNet v1; predicted
14. Iapp (Islet amyloid polypeptide): listed by NicheNet v1; predicted
15. Insl3 (Insulin-like 3): listed by NicheNet v1; predicted
16. Lhb (Lutropin subunit beta): listed by NicheNet v1; predicted
17. Nps (Neuropeptide S): listed by NicheNet v1; predicted
18. Pomc (Pro-opiomelanocortin): listed by NicheNet v1; predicted
19. Pth (Parathyroid hormone): listed by NicheNet v1; predicted
20. Pth2 (Tuberoinfundibular peptide of 39 residues): listed by NicheNet v1; predicted
21. Pthlh (Parathyroid hormone-related protein): listed by NicheNet v1; predicted
22. Rln1 (Prorelaxin 1): listed by NicheNet v1; predicted
23. Rln3 (Relaxin-3): listed by NicheNet v1; predicted
24. Sct (Secretin): listed by NicheNet v1; predicted
25. Tshb (Thyrotropin subunit beta): listed by NicheNet v1; predicted
26. Uba52 (Ubiquitin-ribosomal protein eL40 fusion protein): listed by OmniPath ligrecextra; PMID 12960054
27. Ubg: listed by Cain 2020
28. Vip (VIP peptides): listed by NicheNet v1; predicted